Mir367 (MGI:MGI:3619373)
GO-CAM causal activity model. Organism: Mus musculus.

Annotated activities:
- Mir367 acts causally upstream of or within lung development [genetic interaction: PMID 21350014]
- Mir367 acts causally upstream of or within cellular response to leukemia inhibitory factor [expression pattern: PMID 20439489]